MNXR133341: aldose 1-dehydrogenase (NAD(+))

Reaction: NADH (MNXM10) + H(+) (MNXM1) + D-Fucono-1,4-lactone (MNXM48442) = D-fucose (MNXM1364540) + NAD(+) (MNXM8)
Mass and charge balanced.
EC numbers: 1.1.1.121 (aldose 1-dehydrogenase (NAD(+)))

The same reaction in each source database:
- SABIO-RK 7272: NAD+ + D-Fucose = NADH + H+ + D-Fucono-1,4-lactone
